Automatic matches of the figure's words to Homo sapiens gene names (unchecked): CGAS, IRF3, TBK1, TMEFF1, ZBP1, RIPK1, RIPK3, ACOD1, SRC, MAVS, TRIM25, IFNAR1, IFNAR2, JAK1, TYK2, STAT1, STAT2, IRF9, OAS1, OAS2, OAS3, OASL, ISG20

Caption: Alternative antiviral sensing and signaling pathways in neurons. (1) Double-stranded host RNA is enriched in neurons by the ELAVL family of proteins (HuB/C/D) and is further modified by ADAR1, resulting in the constitutive expression of low levels of type I IFN. (2) Upon sensing WNV RNA, RIG-I is activated through caspase-12-driven TRIM25-mediated ubiquitination, leading to expression of type I IFNs. (3). A noncanonical cGAS–STING signaling pathway contributes to TAU phosphorylation, which reduces expression of HSV-1 ICP27, a protein required for HSV-1 replication. (4) HSV-1 entry into neurons can be inhibited by the neuron-specific antiviral factor TMEFF1, which blocks HSV-1 gD binding to Nectin-1 and gB binding to NMHC-IIA/B. (5) ZBP1 detects ZIKV Z-RNA, activating RIPK1 and RIPK3 and upregulating ACOD1. ACOD1 induces itaconate production, which inhibits SDH, an enzyme that generates metabolites necessary for ZIKV replication. (6) Type I IFN signaling promotes colocalization of α-synuclein with STAT-2, enhancing ISG induction
Paper: Antiviral responses in peripheral and brain neurons. Brian Imbiakha, et al. Curr Opin Immunol. 2025 Dec;97(NA). PMC13064972, F2
Pathway figure: Alternative antiviral sensing and signaling pathways in neurons
